Organism: Acinetobacter venetianus (strain ATCC 31012 / DSM 23050 / BCRC 14357 / CCUG 45561 / CIP 110063 / KCTC 2702 / LMG 19082 / RAG-1)

Member: Glucose-6-phosphate isomerase, gene pgi, UniProt Q9RMC1, EC 5.3.1.9
  alpha-D-glucose 6-phosphate = beta-D-fructose 6-phosphate [RHEA:11816]
  Location: Cytoplasm
  Function: Catalyzes the reversible isomerization of glucose-6-phosphate to fructose-6-phosphate.
  Evidence for the pathway: by sequence model

Pathway: gluconeogenesis (carbohydrate biosynthesis) in Acinetobacter venetianus (strain ATCC 31012 / DSM 23050 / BCRC 14357 / CCUG 45561 / CIP 110063 / KCTC 2702 / LMG 19082 / RAG-1).
